Peptidoglycan recycling in Enterobacter sp. (strain 638)

Class: Cell wall biogenesis

Member: Anhydro-N-acetylmuramic acid kinase, gene anmK (Ent638_1808), UniProt A4W9V7, EC 2.7.1.170
  1,6-anhydro-N-acetyl-beta-muramate + ATP + H2O = N-acetyl-D-muramate 6-phosphate + ADP + H(+) [RHEA:24952]
  Function: Catalyzes the specific phosphorylation of 1,6-anhydro-N-acetylmuramic acid (anhMurNAc) with the simultaneous cleavage of the 1,6-anhydro ring, generating MurNAc-6-P. Is required for the utilization of anhMurNAc either imported from the medium or derived from its own cell wall murein, and thus plays a role in cell wall recycling.
  Evidence for the pathway: by sequence model
Member: N-acetylmuramic acid 6-phosphate etherase, gene murQ (Ent638_3047), UniProt A4WDD1, EC 4.2.1.126
  N-acetyl-D-muramate 6-phosphate + H2O = N-acetyl-D-glucosamine 6-phosphate + (R)-lactate [RHEA:26410]
  Evidence for the pathway: by sequence model
